Organisms with evidence: Arabidopsis thaliana
Source: PlantCyc 17.0

Steps:
1. 3-methyl-2-oxobutanoate + a [BCAA dehydrogenase E2 protein] N6-lipoyl-L-lysine + H+ <=> an [apo BCAA dehydrogenase E2 protein] N6-S-[2-methylpropanoyl]dihydrolipoyl-L-lysine + CO2 (EC 1.2.4.4)
   enzyme: 3-methyl-2-oxobutanoate dehydrogenase (2-methylpropanoyl-transferring) [Arabidopsis thaliana], encoded by AT1G48030; evidence: PMID 23961884, 1541297, 11598235
   follows step 3
2. an [apo BCAA dehydrogenase E2 protein] N6-S-[2-methylpropanoyl]dihydrolipoyl-L-lysine + coenzyme A <=> isobutanoyl-CoA + an [apo BCAA dehydrogenase E2 protein] N6-dihydrolipoyl-L-lysine (EC 2.3.1.168)
   enzyme: dihydrolipoamide branched chain acyltransferase [Arabidopsis thaliana], encoded by BCE2 (AT3G06850); evidence: PMID 10933498. Note: The Arabidopsis BCE2 gene was recombinantly expressed in E. coli where it was shown to have acyltransferase activity with acetyl-CoA as substrate.
3. an [apo BCAA dehydrogenase E2 protein] N6-dihydrolipoyl-L-lysine + NAD+ <=> a [BCAA dehydrogenase E2 protein] N6-lipoyl-L-lysine + NADH + H+ (EC 1.8.1.4)
   no enzyme is linked to this step in the database

Genes (2): AT1G48030, BCE2

This is the pathway 2-oxoisovalerate decarboxylation to isobutanoyl-CoA

Identifier: PWY-5046
Pathway class: Respiration
References: PMID 10933498, 11917081, 14764908

Summary:
General information: Branched-chain α-keto acid dehydrogenase, also known as BCKDH, is a mitochondrial multienzyme complex that catalyzes the oxidative decarboxylation of branched-chain α-keto acids, which are the result of the deamination of branched-chain amino acids, such as L-leucine, L-isoleucine and L-valine (see superpathway of leucine, valine, and isoleucine biosynthesis). BCKDH is composed of three catalytic units: (i) a branched-chain α-keto acid decarboxylase, also refered to as E1 subunit (EC 1.2.4.4). This subunit is itself composed of two types of subunits: E1α and E1β; (ii) a dihydrolipoyl transacylase, E2 (EC 2.3.1.168), which was shown to form a 24-mer core with octagonal symmetry [PMID 10933498]; and (iii) a dihydrolipoyl dehydrogenase E3 (EC 1.8.1.4).
